RHEA:53944: 2-methylene-furan-3-one reductase

Enzyme classification: EC 1.3.1.105, 2-methylene-furan-3-one reductase
Equation: 2-ethyl-4-hydroxy-5-methyl-3(2H)-furanone + NADP(+) = (2E)-2-ethylidene-4-hydroxy-5-methylfuran-3(2H)-one + NADPH + H(+)
Left side:
- 2-ethyl-4-hydroxy-5-methyl-3(2H)-furanone: CHEBI:137995; formula C7H10O3, charge 0; SMILES CCC1OC(C)=C(O)C1=O
- NADP(+) [NADP(3−)]: CHEBI:58349; formula C21H25N7O17P3, charge -3; SMILES NC(=O)c1ccc[n+]([C@@H]2O[C@H](COP(=O)([O-])OP(=O)([O-])OC[C@H]3O[C@@H](n4cnc5c(N)ncnc54)[C@H](OP(=O)([O-])[O-])[C@@H]3O)[C@@H](O)[C@H]2O)c1
Right side:
- (2E)-2-ethylidene-4-hydroxy-5-methylfuran-3(2H)-one [(2E)-2-ethylidene-4-hydroxy-5-methyl-3(2H)-furanone]: CHEBI:137994; formula C7H8O3, charge 0; SMILES C/C=C1/OC(C)=C(O)C1=O
- NADPH [NADPH(4−)]: CHEBI:57783; formula C21H26N7O17P3, charge -4; SMILES NC(=O)C1=CN([C@@H]2O[C@H](COP(=O)([O-])OP(=O)([O-])OC[C@H]3O[C@@H](n4cnc5c(N)ncnc54)[C@H](OP(=O)([O-])[O-])[C@@H]3O)[C@@H](O)[C@H]2O)C=CC1
- H(+) [hydron]: CHEBI:15378; formula H, charge 1; SMILES [H+]
Reaction SMILES (left to right): CCC1OC(C)=C(O)C1=O.NC(=O)C1=CC=C[N+]([C@@H]2O[C@H](COP(=O)([O-])OP(=O)([O-])OC[C@H]3O[C@@H](N4C=NC5=C4N=CN=C5N)[C@H](OP(=O)([O-])[O-])[C@@H]3O)[C@@H](O)[C@H]2O)=C1>>C/C=C1/OC(C)=C(O)C1=O.NC(=O)C1=CN([C@@H]2O[C@H](COP(=O)([O-])OP(=O)([O-])OC[C@H]3O[C@@H](N4C=NC5=C4N=CN=C5N)[C@H](OP(=O)([O-])[O-])[C@@H]3O)[C@@H](O)[C@H]2O)C=CC1.[H+]
Status: approved, chemically balanced.
Cross-references: MetaCyc RXN-9564

Literature: PMID:27865643
